PFS1 (SGD:S000001228)
Organism: Saccharomyces cerevisiae S288C
Type: Gene Ontology causal activity model

Annotated activities:
- PFS1 has no recorded molecular function [GO_REF:0000015]
- PFS1 acts in ascospore wall assembly [PMID 11553705]
Other statements:
- PFS1 has no recorded location [GO_REF:0000015]